Caption: switching the aldosterone response of the kidney to be antinatriuretic (left) or kaliuretic (right). Green arrow heads (activating pathways), red blunt end (inhibitory pathway). Left panel shows the pathway in the setting of low Na+ diet when Ang II and SGK-1 signaling leads to phosphorylation of WNK4. This stimulates phosphorylation of SPAK, which, in turn, phosphorylates NCC, activating Na+ transport to enhance conservation of Na+ in hypovolemia. Stimulation of unknown receptors are suspected to cause phosphorylation of L-WNK1 which can also stimulate SPAK phosphorylation. L-WNK1 has other functions: a) It blocks the NCC-inhibitory form of WNK4. b) It inhibits secretion of K+ via ROMK channels so as to, conserve K+ despite high aldosterone levels. Right panel shows the pathway in the setting of high dietary K+ intake, when aldosterone is stimulated and angiotensin is low. In the absence of sufficient AngII, ATR1 can not activate WNK4. This reduces SPAK activation and NCC phosphorylation. At the same time, dietary potassium loading increases the KS-WNK1 isoform to suppress the activity of L-WNK1. Consequently, the full inhibitory power of WNK4 on NCC becomes unleashed, blocking traffic of NCC to the apical membrane and thereby reducing NCC surface density. KS-WNK1 also blocks the effect of L-WNK1 on ROMK endocytosis, causing ROMK to increase at the apical membrane. In this way, K+ secretion in the DCT and CNT/CCD is maximized while NCC is suppressed. Aldosterone stimulation of ENaC (not shown) offsets the decreased Na+ reabsorption by NCC, allowing robust potassium secretion without changes in sodium balance. (Not shown for clarity are WNK3, which is believed to antagonize the inhibitory effects of WNK4 on NCC; and the possible WNK4 effects on ROMK).
Paper: Multigene Kinase Network, Kidney Transport and Salt in Essential Hypertension. Paul A. Welling, et al. Kidney Int. ;77(12):1063-1069. PMC3660049, Figure 1
Pathway figure: Multigene Kinase Network, Kidney Transport and Salt in Essential Hypertension
